A KEGG ortholog group

Functional classification:
* KEGG Orthology (KO) > Brite Hierarchies > Protein families: signaling and cellular processes > Prokaryotic defense system
* Prokaryotic defense system > Toxin-antitoxin system (TA system) > Type II TA system > YhaV-PrlF

Name of this ortholog: antitoxin PrlF
KEGG ortholog K19156
Symbol: prlF, sohA

Genes in model organisms:
* Escherichia coli K-12 MG1655: prlF
* Synechocystis sp. PCC 6803: sohA

Cross-references:
* COG: COG2002
* GO: 0097351

References:
* Schmidt O et al. prlF and yhaV encode a new toxin-antitoxin system in Escherichia coli. J Mol Biol 372:894-905 (2007) doi:10.1016/j.jmb.2007.07.016
